Relations of Homo sapiens DIRC1 in Comparative Toxicogenomics Database, through Pathway Commons
This database curates links between chemicals and genes. Its gene-to-gene pairs are inferred by rule, often only because both genes are linked to the same chemical, so the cited papers may not show a direct effect.

DIRC1 is affected by 17beta-hydroxy-17-methylestra-4,9,11-trien-3-one [PMID 17010196]; Aflatoxin B2 alpha [PMID 30157460]; Arsenic [PMID 25304211]; CGP 52608 [PMID 28238834]; Resveratrol [PMID 23557933]; S-(1,2-dichlorovinyl)-L-cysteine [PMID 35811015]; aflatoxin B1 [PMID 27153756, 30157460]; disodium selenite [PMID 18175754]; lipopolysaccharide [PMID 35811015]; valproic acid [PMID 29154799].
DIRC1 is in a complex with RORA.